rRNA (cpd11635) in ModelSEED biochemistry

formula C15H23O16P2R3, charge -2, mass 524.0; SMILES *[C@@H]1O[C@H](COP(=O)([O-])O[C@H]2[C@@H](O)[C@H](*)O[C@@H]2COP(=O)([O-])O[C@H]2[C@@H](O)[C@H](*)O[C@@H]2CO)[C@@H](O)[C@H]1O

Synonyms: Ribosomal RNA

KEGG C00240

Consumed in:
- S-Adenosyl-L-methionine + rRNA <=> S-Adenosyl-homocysteine + rRNA containing a single residue of 2'-O-methyladenosine (rxn06024, EC 2.1.1.66)
- S-Adenosyl-L-methionine + rRNA <=> S-Adenosyl-homocysteine + rRNA containing N6-methyladenine (rxn07212, EC 2.1.1.181)
- S-Adenosyl-L-methionine + rRNA <=> S-Adenosyl-homocysteine + rRNA containing N1-methylguanine (rxn07213, EC 2.1.1.187, 2.1.1.188)
- S-Adenosyl-L-methionine + rRNA <=> S-Adenosyl-homocysteine + rRNA containing N2-methylguanine (rxn07214, EC 2.1.1.171, 2.1.1.172)